# Nbr1-Sqstm1-Trim55 complex
Organism: Rattus norvegicus
Source: CORUM 5.0

Subunits:
1. Nbr1
2. Sqstm1
3. Trim55